Pkd2 (MGI:MGI:1099818)
Organism: Mus musculus
Type: Gene Ontology causal activity model

Annotated activities:
- Pkd2 has ATPase binding; input Vcp [physical interaction: PMID 18178578]
- Pkd2 has calcium channel activity [author statement supported by traceable reference: PMID 12007403]
- Pkd2 has channel activity [mutant phenotype: PMID 18235088]
- Pkd2 acts causally upstream of or within regulation of cell cycle [direct assay: PMID 12007403]
- Pkd2 acts causally upstream of or within cilium organization [sequence orthology: PMID 28154160]
- Pkd2 acts causally upstream of or within calcium ion transport (occurs in metanephros; occurs in ciliated epithelial cell) [mutant phenotype: PMID 12514735]
- Pkd2 acts causally upstream of or within kidney development [mutant phenotype: PMID 10615132]
- Pkd2 acts causally upstream of or within intracellular calcium ion homeostasis [mutant phenotype: PMID 12874107]
- Pkd2 acts causally upstream of or within cell surface receptor signaling pathway via JAK-STAT [direct assay: PMID 12007403]
- Pkd2 acts causally upstream of or within determination of left/right symmetry [mutant phenotype: PMID 12062060]
- Pkd2 acts causally upstream of or within detection of mechanical stimulus (occurs in metanephros; occurs in ciliated epithelial cell) [mutant phenotype: PMID 12514735]
- Pkd2 acts causally upstream of or within release of sequestered calcium ion into cytosol (occurs in cardiac muscle cell; occurs in heart) [mutant phenotype: PMID 17404231]
- Pkd2 acts causally upstream of or within negative regulation of ryanodine-sensitive calcium-release channel activity [direct assay: PMID 17404231]
- Pkd2 acts causally upstream of or within embryonic placenta development (results in development of placenta) [mutant phenotype: PMID 16301212]
- Pkd2 acts causally upstream of or within liver development [genetic interaction: PMID 21685914]
- Pkd2 acts causally upstream of or within heart development [mutant phenotype: PMID 10615132]
- Pkd2 has potassium channel activity [direct assay: PMID 12640140]
- Pkd2 has protein binding; input Cd2ap [physical interaction: PMID 10913159]
- Pkd2 has protein binding; input Pkd1 [physical interaction: PMID 12007403]
- Pkd2 has protein binding; input Pkhd1 [physical interaction: PMID 18235088]
- Pkd2 has protein binding; input Optn [physical interaction: PMID 15607428]
- Pkd2 has signaling receptor binding; input Ryr2; occurs in heart [physical interaction: PMID 17404231]
Other statements:
- Pkd2 (located in ciliary basal body (part of camera-type eye photoreceptor cell; part of retina)) [direct assay: PMID 22031837]
- Pkd2 (located in ciliary basal body) [sequence orthology: GO_REF:0000008]
- Pkd2 (located in cilium (part of ciliated cell; part of node)) [direct assay: PMID 16316413]
- Pkd2 (located in cilium (part of ciliated epithelial cell; part of metanephros)) [direct assay: PMID 12514735]
- Pkd2 (located in cilium) [direct assay: PMID 18552856]
- Pkd2 (located in endoplasmic reticulum) [direct assay: PMID 16192288]
- Pkd2 (located in motile cilium (part of epithelial layer of oviduct; part of granulosa cell)) [direct assay: PMID 15858826]
- Pkd2 (located in motile cilium (part of ovary; part of granulosa cell)) [direct assay: PMID 15858826]
- Pkd2 (located in non-motile cilium (part of metanephros)) [direct assay: PMID 12062067]
- Pkd2 (located in plasma membrane) [direct assay: PMID 12640140]
- Pkd2 (part of polycystin complex) [direct assay: PMID 11901144]